Regulon: MYB12 regulon
Species: Arabidopsis thaliana
Database: ATRM (Arabidopsis Transcriptional Regulatory Map)
Regulator gene: AT2G47460, myb domain protein 12

Activated targets (4):
- TT6 (AT3G51240), flavanone 3-hydroxylase: PMID 19933203, 18643978
- UGT84A1 (AT4G15480), UDP-Glycosyltransferase superfamily protein: PMID 19933203
- FLS1 (AT5G08640), flavonol synthase 1: PMID 18643978, 15923334
- TT4 (AT5G13930), Chalcone and stilbene synthase family protein: PMID 17012405, 18643978, 17337630
